LPS lipid A biosynthesis in Elusimicrobium minutum (strain Pei191)

Class: Bacterial outer membrane biogenesis

Member: UDP-3-O-acylglucosamine N-acyltransferase, gene lpxD (Emin_0075), UniProt B2KAU6, EC 2.3.1.191
  a UDP-3-O-[(3R)-3-hydroxyacyl]-alpha-D-glucosamine + a (3R)-hydroxyacyl-[ACP] = a UDP-2-N,3-O-bis[(3R)-3-hydroxyacyl]-alpha-D-glucosamine + holo-[ACP] + H(+) [RHEA:53836]
  Evidence for the pathway: by sequence model
